Putative signaling pathway of S1P5
Effect of S1P5 on proliferation and migration of human esophageal cancer cells. Wei-Min Hu, et al. World J Gastroenterol. 2010 Apr 21;16(15):1859-1866. PMC2856826, F5

Text mining of the figure suggests these Homo sapiens genes: RBM14, KANK2, CACYBP, TP53INP1, TSACC, RBM14-RBM4, S1PR5, KRAS, HRAS, NRAS, PIK3CA, PIK3CB, PIK3CD, PIK3CG, PIK3R3, PIK3R4, PIK3R5, PIK3R6, PIK3R1, PIK3R2, RHO, RHOD, RHOA, RHOB, RHOC, EPHB2, MAPK1, MAPK3, AKT1, RAC1, RAC2, RAC3, RHOG, ROCK1, ROCK2
